Curated chemical-gene interactions, Comparative Toxicogenomics Database
Organism: Rattus norvegicus

The compound results in decreased expression of protein:
- Dnm1l, Fis1, Mfn1, Mfn2 (PMID 20678484)
- Icam1, Nos2, Selp (PMID 12087064)
- Tlr4 (PMID 17965732)

The compound results in decreased expression of mRNA:
- Acta2, Cnn1, Fhl1 (PMID 17161435)
- Pck1, Rplp0 (PMID 11597575)
- Bglap (PMID 20020468)
- Ccl2 (PMID 12087064)

The compound affects the localization of protein:
- Dnm1l (PMID 20307494)
- Rela (PMID 14657518)

The compound results in increased expression of mRNA:
- Hmox1 (PMID 12087064)

The compound results in increased expression of protein:
- Hmox1 (PMID 20020468)

The compound results in decreased degradation of protein:
- Nfkbia (PMID 12087064)

The compound results in increased expression of protein alternative form:
- Opa1 (PMID 20678484)

The compound results in increased ubiquitination of protein:
- Opa1 (PMID 20678484)

Interactions in context:
- the compound inhibits the reaction [25-hydroxycholesterol results in increased expression of ACTA2 mRNA] (PMID 17161435)
- the compound inhibits the reaction [Alitretinoin results in increased expression of ACTA2 mRNA] (PMID 17161435)
- [the compound co-treated with AGT protein] results in increased expression of PPARG protein (PMID 25874449)
- the compound inhibits the reaction [AGT protein results in decreased activity of PPARG protein] (PMID 25874449)
- the compound inhibits the reaction [AGT protein results in increased expression of CCND1 mRNA] (PMID 25874449)
- the compound inhibits the reaction [AGT protein results in increased expression of KLF5 mRNA] (PMID 25874449)
- the compound inhibits the reaction [AGT protein results in increased expression of KLF5 protein] (PMID 25874449)
- 2-chloro-5-nitrobenzanilide inhibits the reaction [the compound inhibits the reaction [AGT protein results in increased expression of KLF5 mRNA]] (PMID 25874449)
- 2-chloro-5-nitrobenzanilide inhibits the reaction [the compound inhibits the reaction [AGT protein results in increased expression of KLF5 protein]] (PMID 25874449)
- bisphenol A diglycidyl ether inhibits the reaction [the compound inhibits the reaction [AGT protein results in increased expression of KLF5 mRNA]] (PMID 25874449)
- bisphenol A diglycidyl ether inhibits the reaction [the compound inhibits the reaction [AGT protein results in increased expression of KLF5 protein]] (PMID 25874449)
- PPARG mutant form inhibits the reaction [the compound inhibits the reaction [AGT protein results in increased expression of KLF5 protein]] (PMID 25874449)
- the compound inhibits the reaction [Hemin results in decreased expression of BGLAP mRNA] (PMID 20020468)
- zinc protoporphyrin inhibits the reaction [the compound results in decreased expression of BGLAP mRNA] (PMID 20020468)
- the compound inhibits the reaction [25-hydroxycholesterol results in increased expression of CNN1 mRNA] (PMID 17161435)
- the compound inhibits the reaction [Alitretinoin results in increased expression of CNN1 mRNA] (PMID 17161435)
- the compound inhibits the reaction [Tobacco Smoke Pollution results in increased expression of and results in increased secretion of CXCL8 protein] (PMID 24612634)
- the compound affects the reaction [DNM1L protein binds to DNM1L protein binds to DNM1L protein binds to DNM1L protein] (PMID 20307494)
- the compound binds to and results in decreased activity of DNM1L protein (PMID 20307494)
- Acetylcysteine inhibits the reaction [the compound affects the reaction [DNM1L protein binds to DNM1L protein binds to DNM1L protein binds to DNM1L protein]] (PMID 20307494)
- quinoline-val-asp(OMe)-CH2-OPH inhibits the reaction [the compound results in decreased expression of DNM1L protein] (PMID 20678484)
- the compound inhibits the reaction [25-hydroxycholesterol results in increased expression of FHL1 mRNA] (PMID 17161435)
- the compound inhibits the reaction [Alitretinoin results in increased expression of FHL1 mRNA] (PMID 17161435)
- quinoline-val-asp(OMe)-CH2-OPH inhibits the reaction [the compound results in decreased expression of FIS1 protein] (PMID 20678484)
- the compound promotes the reaction [Acrolein results in increased secretion of GPT protein] (PMID 14657518)
- 2-(2-amino-3-methoxyphenyl)-4H-1-benzopyran-4-one inhibits the reaction [the compound results in increased expression of HMOX1 protein] (PMID 20020468)
- 2-(4-morpholinyl)-8-phenyl-4H-1-benzopyran-4-one inhibits the reaction [the compound results in increased expression of HMOX1 protein] (PMID 20020468)
- Acetylcysteine inhibits the reaction [the compound results in increased expression of HMOX1 protein] (PMID 20020468)
- Cycloheximide inhibits the reaction [the compound results in increased expression of HMOX1 protein] (PMID 20020468)
- Dactinomycin inhibits the reaction [the compound results in increased expression of HMOX1 protein] (PMID 20020468)
- SB 203580 inhibits the reaction [the compound results in increased expression of HMOX1 protein] (PMID 20020468)
- the compound inhibits the reaction [Tobacco Smoke Pollution results in increased degradation of NFKBIA protein] (PMID 24612634)
- the compound inhibits the reaction [OPA1 protein binds to OPA1 protein] (PMID 20678484)
- Acetylcysteine inhibits the reaction [the compound results in increased expression of OPA1 protein alternative form] (PMID 20678484)
- Acetylcysteine inhibits the reaction [the compound results in increased ubiquitination of OPA1 protein] (PMID 20678484)
- Cycloheximide inhibits the reaction [the compound results in increased expression of OPA1 protein alternative form] (PMID 20678484)
- Dactinomycin inhibits the reaction [the compound results in increased expression of OPA1 protein alternative form] (PMID 20678484)
- the compound binds to and results in increased activity of PPARG protein (PMID 15876570)
- the compound promotes the reaction [4-(5-(4-chlorophenyl)-3-(trifluoromethyl)-1H-pyrazol-1-yl)benzenesulfonamide binds to and results in increased activity of PPARG protein] (PMID 15876570)
- 4-(5-(4-chlorophenyl)-3-(trifluoromethyl)-1H-pyrazol-1-yl)benzenesulfonamide promotes the reaction [the compound binds to and results in increased activity of PPARG protein] (PMID 15876570)
- the compound inhibits the reaction [allyl alcohol affects the localization of RELA protein] (PMID 14657518)
- the compound inhibits the reaction [Tobacco Smoke Pollution results in increased expression of RELA protein] (PMID 24612634)
- bisphenol A diglycidyl ether inhibits the reaction [the compound inhibits the reaction [Tobacco Smoke Pollution results in increased expression of RELA protein]] (PMID 24612634)
- the compound inhibits the reaction [Tobacco Smoke Pollution results in increased expression of TLR4 mRNA] (PMID 24612634)
- the compound inhibits the reaction [Tobacco Smoke Pollution results in increased expression of TLR4 protein] (PMID 24612634)
- prolinedithiocarbamate promotes the reaction [the compound inhibits the reaction [Tobacco Smoke Pollution results in increased expression of TLR4 protein]] (PMID 24612634)

Effects on cell and tissue processes:
- the compound results in decreased ATP biosynthetic process, in Kidney Tubules, Proximal, Cells, Cultured (PMID 20307494)
- [Pyruvic Acid co-treated with Deoxyglucose] promotes the reaction [the compound results in decreased ATP biosynthetic process], in Kidney Tubules, Proximal, Cells, Cultured (PMID 20307494)
- the compound inhibits the reaction [Tobacco Smoke Pollution results in increased cytokine production involved in inflammatory response], in Lung (PMID 24612634)
- the compound inhibits the reaction [Tobacco Smoke Pollution results in increased leukotriene production involved in inflammatory response], in Lung (PMID 24612634)
- the compound results in increased mitochondrial fusion, in Kidney Tubules, Proximal, Cells, Cultured (PMID 20307494, 20678484)
- Acetylcysteine inhibits the reaction [the compound results in increased mitochondrial fusion], in Kidney Tubules, Proximal, Cells, Cultured (PMID 20307494)
- the compound affects mitochondrion organization, in Kidney Tubules, Proximal, Cells, Cultured (PMID 20307494, 20678484)
- Acetylcysteine inhibits the reaction [the compound affects mitochondrion organization], in Kidney Tubules, Proximal, Cells, Cultured (PMID 20307494)

Compound: 15-deoxyprostaglandin J2 (MeSH C477819)
